SLC36A1
Organism: Homo sapiens
Identifier: Q7Z2H8
Protein name: Proton-coupled amino acid transporter 1

Regulation collected from pathway and interaction resources:
AR (Androgen receptor) regulates transcription of SLC36A1 [HTRIdb; PMID 20610535]

Intercellular roles and location: cell surface, extracellular, intracellular, plasma membrane, receptor, transmembrane, transporter